Possible Homo sapiens genes, matched automatically to the figure's text: SRC, STAT3, CDK4, CCND1, GC
Possible Mus musculus genes, matched automatically to the figure's text: Src, Stat3, Cdk4, Ccnd1, gs, Gs, Gc

Caption: CPX treatment induces cell cycle arrest and then inhibits GC cell proliferation by regulating the p-Src (Tyr416)/p-STAT3 (Tyr705) pathway. Moreover, CPX enhances autophagic death by inducing total STAT3 ubiquitination and decreasing p-STAT3 (Ser727) levels in GC cells.
Paper: Ciclopirox drives growth arrest and autophagic cell death through STAT3 in gastric cancer cells. Lingyan Chen, et al. Cell Death Dis. 2022 Nov;13(11):1007. PMC9705325, F7
Pathway figure: Proposed antitumorigenic mechanism of CPX on GC growth
